One subsystem of Genome-scale metabolic model of Staphylococcus epidermidis ATCC 12228 (BioModels MODEL2012220002), a genome-scale metabolic model of Staphylococcus epidermidis ATCC 12228: 4 reactions and 5 genes.

1. 4-aminobutyrate transaminase, EC 2.6.1.19
   4-Aminobutanoate + 2-Oxoglutarate -> L-Glutamate + Succinic semialdehyde  (cytosol)
   Genes: NP_765703.1

2. Succinate-semialdehyde dehydrogenase (NADP), EC 1.2.1.16, 1.2.1.79
   H2O + Nicotinamide adenine dinucleotide phosphate + Succinic semialdehyde -> 2 H+ + Nicotinamide adenine dinucleotide phosphate - reduced + Succinate  (cytosol)
   Genes: NP_765275.1

3. Aldehyde dehydrogenase (acetaldehyde, NAD), EC 1.2.1.3, 1.2.1.5
   Acetaldehyde + H2O + Nicotinamide adenine dinucleotide -> Acetate + 2 H+ + Nicotinamide adenine dinucleotide - reduced  (cytosol)
   Genes: NP_765158.1 and NP_765626.1

4. Pantothenate synthase, EC 6.3.2.1
   Beta-Alanine + ATP + (R)-Pantoate -> AMP + H+ + (R)-Pantothenate + Diphosphate  (cytosol)
   Genes: NP_765695.1

Subsystem: sep00410